Organism: Shewanella sp. (strain W3-18-1)

Member: Phosphate acyltransferase, gene plsX (Sputw3181_2443), UniProt A1RKS2, EC 2.3.1.274
  a fatty acyl-[ACP] + phosphate = an acyl phosphate + holo-[ACP] [RHEA:42292]
  Location: Cytoplasm
  Function: Catalyzes the reversible formation of acyl-phosphate (acyl-PO(4)) from acyl-[acyl-carrier-protein] (acyl-ACP). This enzyme utilizes acyl-ACP as fatty acyl donor, but not acyl-CoA.
  Evidence for the pathway: by sequence model
Member: Glycerol-3-phosphate acyltransferase, gene plsY (Sputw3181_3055), UniProt A1RMH7, EC 2.3.1.275
  an acyl phosphate + sn-glycerol 3-phosphate = a 1-acyl-sn-glycero-3-phosphate + phosphate [RHEA:34075]
  Location: Cell inner membrane; Multi-pass membrane protein
  Function: Catalyzes the transfer of an acyl group from acyl-phosphate (acyl-PO(4)) to glycerol-3-phosphate (G3P) to form lysophosphatidic acid (LPA). This enzyme utilizes acyl-phosphate as fatty acyl donor, but not acyl-CoA or acyl-ACP.
  Evidence for the pathway: by sequence model

Pathway: phospholipid metabolism (lipid metabolism) in Shewanella sp. (strain W3-18-1).
